A KEGG ortholog group

## Reactions catalysed
* Glycolate + NADP+ <=> Glyoxylate + NADPH + H+ (R00465)
* D-Glycerate + NAD+ <=> Hydroxypyruvate + NADH + H+ (R01388)
* D-Glycerate + NADP+ <=> Hydroxypyruvate + NADPH + H+ (R01392)
* (R)-Lactaldehyde + NAD+ <=> Methylglyoxal + NADH + H+ (R02527)

## Pathways
* Glycine, serine and threonine metabolism (map00260)
* Pyruvate metabolism (map00620)
* Glyoxylate and dicarboxylate metabolism (map00630)
* Metabolic pathways (map01100)
* Biosynthesis of secondary metabolites (map01110)
* Microbial metabolism in diverse environments (map01120)

## Diseases
* Primary hyperoxaluria (H00117)

## Functional classification
* Enzymes > 1. Oxidoreductases > 1.1  Acting on the CH-OH group of donors > 1.1.1  With NAD+ or NADP+ as acceptor > 1.1.1.79  glyoxylate reductase (NADP+)
* Enzymes > 1. Oxidoreductases > 1.1  Acting on the CH-OH group of donors > 1.1.1  With NAD+ or NADP+ as acceptor > 1.1.1.81  hydroxypyruvate reductase

Name of this ortholog: glyoxylate/hydroxypyruvate reductase
KEGG ortholog K00049
Symbol: GRHPR
EC: 1.1.1.79, 1.1.1.81

## Genes in model organisms
* Homo sapiens (human): GRHPR
* Mus musculus (house mouse): Grhpr
* Drosophila melanogaster (fruit fly): CG1236
* Rattus norvegicus (rat): Grhpr
* Danio rerio (zebrafish): grhprb, grhpra

## Cross-references
* GO: 0030267 0016618

## References
* Booth MP et al. Structural basis of substrate specificity in human glyoxylate reductase/hydroxypyruvate reductase. J Mol Biol 360:178-89 (2006) doi:10.1016/j.jmb.2006.05.018
